Organism: Nicotiana plumbaginifolia (Leadwort-leaved tobacco) (Tex-Mex tobacco)

Sub-pathway: L-histidine from 5-phospho-alpha-D-ribose 1-diphosphate
Step 7 of 9: Histidinol-phosphate aminotransferase, chloroplastic, gene HPA, UniProt Q9FEW2, EC 2.6.1.9
  L-histidinol phosphate + 2-oxoglutarate = 3-(imidazol-4-yl)-2-oxopropyl phosphate + L-glutamate [RHEA:23744]
  Cofactors: pyridoxal 5'-phosphate
  Location: Plastid, chloroplast

Pathway: L-histidine biosynthesis (amino-acid biosynthesis) in Nicotiana plumbaginifolia (Leadwort-leaved tobacco) (Tex-Mex tobacco).
